Reaction: H(+) (MNXM1) + NADP(+) (MNXM5) + D-mannitol 1-phosphate (MNXM90126) = L-sorbose 1-phosphate (MNXM722989) + NADPH (MNXM738702)
Mass and charge balanced.
Compounds:
- H(+) (MNXM1; mnx:PROTON), H, charge 1, SMILES [H+]
- NADP(+) (MNXM5; chebi:58349), C21H25N7O17P3, charge -3, SMILES NC(=O)C1=CC=C[N+]([C@@H]2O[C@H](COP(=O)([O-])OP(=O)([O-])OC[C@H]3O[C@@H](N4C=NC5=C4N=CN=C5N)[C@H](OP(=O)([O-])[O-])[C@@H]3O)[C@@H](O)[C@H]2O)=C1
- D-mannitol 1-phosphate (MNXM90126; chebi:61381), C6H13O9P, charge -2, SMILES O=P([O-])([O-])OC[C@@H](O)[C@@H](O)[C@H](O)[C@H](O)CO
- L-sorbose 1-phosphate (MNXM722989; chebi:38342), C6H13O9P, charge 0, SMILES O=C(COP(=O)(O)O)[C@@H](O)[C@H](O)[C@@H](O)CO
- NADPH (MNXM738702; chebi:57783), C21H26N7O17P3, charge -4, SMILES NC(=O)C1=CN([C@@H]2O[C@H](COP(=O)([O-])OP(=O)([O-])OC[C@H]3O[C@@H](N4C=NC5=C4N=CN=C5N)[C@H](OP(=O)([O-])[O-])[C@@H]3O)[C@@H](O)[C@H]2O)C=CC1

The same reaction in each source database:
- ModelSEED: NADPH + H+ + L-Sorbose 1P = NADP + D-glucitol 6-phosphate

Names: R03234; R262-RXN.c.metaexp.NADP_NADPH
EC numbers: 1.1.1.-
Source identifiers: ModelSEED rxn02313, ModelSEED rxn37014
MetaNetX MNXR191914
